Pathway: ethanolamine degradation
Organism: Azotobacter vinelandii (strain DJ / ATCC BAA-1303)

Class: Amine and polyamine degradation

Member: Ethanolamine ammonia-lyase small subunit, gene eutC (Avin_09930), UniProt C1DNK9, EC 4.3.1.7
  ethanolamine = acetaldehyde + NH4(+) [RHEA:15313]
  Cofactors: adenosylcob(III)alamin
  Location: Bacterial microcompartment
  Evidence for the pathway: by sequence model
